Relations of Homo sapiens HASPIN in PhosphoSitePlus, through Pathway Commons

HASPIN controls phosphorylation of H3C1 [PMID 15681610, 15846065, 17084365, 17644761, 17938195, 18617507 and 14 more]; H3C10 [PMID 15681610, 15846065, 17084365, 17644761, 17938195, 18617507 and 14 more]; H3C11 [PMID 15681610, 15846065, 17084365, 17644761, 17938195, 18617507 and 14 more]; H3C12 [PMID 15681610, 15846065, 17084365, 17644761, 17938195, 18617507 and 14 more]; H3C2 [PMID 15681610, 15846065, 17084365, 17644761, 17938195, 18617507 and 14 more]; H3C3 [PMID 15681610, 15846065, 17084365, 17644761, 17938195, 18617507 and 14 more]; H3C4 [PMID 15681610, 15846065, 17084365, 17644761, 17938195, 18617507 and 14 more]; H3C6 [PMID 15681610, 15846065, 17084365, 17644761, 17938195, 18617507 and 14 more]; H3C7 [PMID 15681610, 15846065, 17084365, 17644761, 17938195, 18617507 and 14 more]; H3C8 [PMID 15681610, 15846065, 17084365, 17644761, 17938195, 18617507 and 14 more].
HASPIN has its phosphorylation controlled by AURKB [PMID 18669648, 20860994, 21658950, 21712546, 21983960, 25159151 and 1 more]; CDK1 [PMID 23749302, 24413556].